plata_orig_xml (BioModels MODEL2408040005): Transport e
Organism: an unnamed organism
41 reactions and 12 genes.

reaction | equation | compartment | EC | gene rule | PMID
Cholesterol efflux (ATP depedent) | ATP [cytoplasm] + holesterol [cytoplasm] + H2O [cytoplasm] <=> ADP [cytoplasm] + holesterol [extracellular] + H [cytoplasm] + Phosphate [cytoplasm] | several | - | - | -
pail_uptake | pail [extracellular] <=> phosphatidylinositol [cytoplasm] | several | - | - | -
adpr_t | adpr [extracellular] <=> adpr [cytoplasm] | several | - | - | -
g3pc_t | g3pc [extracellular] <=> sn Glycero 3 phosphocholine [cytoplasm] | several | - | - | -
g3pi_t | g3pi [extracellular] <=> sn Glycero 3 phospho 1 inositol [cytoplasm] | several | - | - | -
g3ps_t | g3ps [extracellular] <=> Glycerophosphoserine [cytoplasm] | several | - | - | -
dolichol_t | dolichol [extracellular] <=> Dolichol [cytoplasm] | several | - | - | 887085
seln_t | seln [extracellular] <=> Selenide [cytoplasm] | several | - | - | -
2agpe120[e]_t | 2agpe120 [extracellular] <=> 2 Acyl sn glycero 3 phosphoethanolamine n C120 [cytoplasm] | several | - | - | -
2agpe140[e]_t | 2agpe140 [extracellular] <=> 2 Acyl sn glycero 3 phosphoethanolamine n C140 [cytoplasm] | several | - | - | -
2agpe141[e]_t | 2agpe141 [extracellular] <=> 2 Acyl sn glycero 3 phosphoethanolamine n C141 [cytoplasm] | several | - | - | -
2agpe160[e]_t | 2agpe160 [extracellular] <=> 2 Acyl sn glycero 3 phosphoethanolamine n C160 [cytoplasm] | several | - | - | -
2agpe161[e]_t | 2agpe161 [extracellular] <=> 2 Acyl sn glycero 3 phosphoethanolamine n C161 [cytoplasm] | several | - | - | -
2agpe180[e]_t | 2agpe180 [extracellular] <=> 2 Acyl sn glycero 3 phosphoethanolamine n C180 [cytoplasm] | several | - | - | -
2agpe181[e]_t | 2agpe181 [extracellular] <=> 2 Acyl sn glycero 3 phosphoethanolamine n C181 [cytoplasm] | several | - | - | -
2agpg120[e]_t | 2agpg120 [extracellular] <=> 2 Acyl sn glycero 3 phosphoglycerol n C120 [cytoplasm] | several | - | - | -
2agpg140[e]_t | 2agpg140 [extracellular] <=> 2 Acyl sn glycero 3 phosphoglycerol n C140 [cytoplasm] | several | - | - | -
2agpg141[e]_t | 2agpg141 [extracellular] <=> 2 Acyl sn glycero 3 phosphoglycerol n C141 [cytoplasm] | several | - | - | -
2agpg160[e]_t | 2agpg160 [extracellular] <=> 2 Acyl sn glycero 3 phosphoglycerol n C160 [cytoplasm] | several | - | - | -
2agpg161[e]_t | 2agpg161 [extracellular] <=> 2 Acyl sn glycero 3 phosphoglycerol n C161 [cytoplasm] | several | - | - | -
2agpg180[e]_t | 2agpg180 [extracellular] <=> 2 Acyl sn glycero 3 phosphoglycerol n C180 [cytoplasm] | several | - | - | -
2agpg181[e]_t | 2agpg181 [extracellular] <=> 2 Acyl sn glycero 3 phosphoglycerol n C181 [cytoplasm] | several | - | - | -
2ddecg3p[e]_t | 2ddecg3p [extracellular] <=> 2 dodecanoyl sn glycerol 3 phosphate [cytoplasm] | several | - | - | -
dIMP_t | dimp [extracellular] <=> dIMP [cytoplasm] | several | - | - | 855717
mi13456p_t | mi13456p [extracellular] <=> 1D-myo-Inositol 1,3,4,5,6-pentakisphosphate [cytoplasm] | several | - | - | -
mi1345p_t | mi1345p [extracellular] <=> 1D-myo-Inositol 1,3,4,5-tetrakisphosphate [cytoplasm] | several | - | - | -
mi134p_t | mi134p [extracellular] <=> 1D-myo-Inositol 1,3,4-trisphosphate [cytoplasm] | several | - | - | -
mi1456p_t | mi1456p [extracellular] <=> 1D-myo-Inositol 1,4,5,6-tetrakisphosphate [cytoplasm] | several | - | - | -
mi145p_t | mi145p [extracellular] <=> 1D myo Inositol 1 4 5 trisphosphate [cytoplasm] | several | - | - | -
mi14p_t | mi14p [extracellular] <=> 1D-myo-Inositol 1,4-bisphosphate [cytoplasm] | several | - | - | -
mi1p_D_t | mi1p_D [extracellular] <=> 1D myo Inositol 1 phosphate [cytoplasm] | several | - | - | -
mi34p_t | mi34p [extracellular] <=> 1D-myo-Inositol 3,4-bisphosphate [cytoplasm] | several | - | - | -
mi4p_D_t | mi4p_D [extracellular] <=> 1D-myo-Inositol 4-phosphate [cytoplasm] | several | - | - | -
AXST_t | Asn X Ser/Thr [extracellular] <=> rotein-linke [cytoplasm] | several | - | - | -
FOLATEt | olate [extracellular] <=> fol [cytoplasm] | several | - | (MAL8P1_13) or (PF11_0172) | -
Adenine transport via diffusion | Adenine [extracellular] <=> Adenine [cytoplasm] | several | - | (PFA0160c) or (MAL8P1_32) or (PF13_0252) or (PF14_0662) | -
progly_t | L_Prolinylglycine [cytoplasm] <=> progly [extracellular] | several | - | - | -
SM_host | sphmyln [extracellular] => sphmyln_host [cytoplasm] | several | - | - | -
L isoleucine reversible transport via proton symport | L_Isoleucine [extracellular] + L_Leucine [cytoplasm] <=> L_Isoleucine [cytoplasm] + L_Leucine [extracellular] | several | - | (PFF1430c) or (PFL0420w) or (PFL1515c) or (PFB0435c) or (PFE0775c) or (PF11_0334) | -
pABAt | 4_Aminobenzoate [extracellular] <=> 4_Aminobenzoate [cytoplasm] | several | - | (MAL8P1_13) or (PF11_0172) | -
Protein_t | protein [cytoplasm] => protein [extracellular] | several | - | - | -

Genes: MAL8P1_13, PF11_0172, PFA0160c, MAL8P1_32, PF13_0252, PF14_0662, PFF1430c, PFL0420w, PFL1515c, PFB0435c, PFE0775c, PF11_0334